Text mining of the figure suggests these Mus musculus genes: Th, H20, tu

Caption: Alterations in A) glycolysis, PPP, serine/glycine cleavage system, methylation cycle, and trans-sulfuration pathway, and B) TCA cycle, fatty acid metabolism, and urea cycle (analysis of CE-MS), in liver from HD, LC and ALF subjects. Note that the 2 figures A) and B) are connected between PEP-pyruvate and oxaloacetate-acetyl CoA. Clear, stippled, and black bars represent HD, LC, and ALF groups, respectively. *p<0.05 vs HD. **p<0.01 vs HD. †p<0.05 vs LC. ††p<0.01 vs LC. HD, healthy donor; LC, liver cirrhosis; ALF, acute liver failure; TCA, tricarboxylic acid; PPP, pentose phosphate pathway; CE-MS, capillary electrophoresis mass spectrometry; NAD, oxidized nicotinamide adenine dinucleotide; NADH, reduced nicotinamide adenine dinucleotide; NADP, oxidized nicotinamide adenine dinucleotide phosphate; NADPH, reduced nicotinamide adenine dinucleotide phosphate; ATP, adenosine triphosphate; ADP, adenosine diphosphate; AMP, adenosine monophosphate; G6P, glucose 6-phosphate; F6P, fructose 6-phosphate; F1,6BP, fructose 1,6-diphosphate; DHAP, dihydroxyacetone phosphate; GA3P, glyceraldehyde 3-phosphate; 3PG, 3-phosphoglycerate; PEP, phosphoenolpyruvate; 6PG, 6-phosphogluconate; RU5P, ribulose 5-phosphate; R5P, ribose 5-phosphate; S7P, d-sedoheptulose 7-phosphate; X5P, xylulose 5-phosphate; E4P, erythrose 4-phosphate; SAM, S-adenosyl-l-methionine; SAH, S-adenosyl-l-homocysteine; HTU, hypotaurine; TU, taurine; GSH, reduced glutathione; GSSG, oxidized glutathione.
Paper: The hypotaurine-taurine pathway as an antioxidative mechanism in patients with acute liver failure. Takamasa Mizota, et al. J Clin Biochem Nutr. 2022 Jan;70(1):54-63. PMC8764102, F3
Pathway figure: Hypotaurine-taurine pathway as an antioxidative mechanism in patients with acute liver failure
